Organism: Homo sapiens
Source: PhosphoSitePlus regulatory sites

Modified sites with a known effect (11):
- Y547 phosphorylation: VMILTYKyLQKPMYE | function: enzymatic activity, induced | PMID 20147452
- Y553 phosphorylation: KYLQKPMyEVQWKVV | function: enzymatic activity, induced | PMID 20147452
- Y568 phosphorylation: EEINGNNyVYIDPTQ | function: activity, induced; protein degradation; molecular association, regulation; receptor internalization, altered; enzymatic activity, induced; phosphorylation | process: cell growth, altered | protein binding: CTK (induced); Src (induced); APS (induced); SHP-2 (induced); CBL (induced) | PMID 12444928; 12878163; 16780420; 20147452; 21887372; 9038210; 9528781
- Y570 phosphorylation: INGNNYVyIDPTQLP | function: activity, induced; molecular association, regulation; enzymatic activity, induced | process: cell growth, altered | protein binding: CTK (induced); SHP-1 (induced) | PMID 20147452; 21887372; 9038210; 9528781
- Y703 phosphorylation: DHAEAALyKNLLHSK | domain PK_Tyr_Ser-Thr | function: protein degradation; intracellular localization; phosphorylation; enzymatic activity, induced | process: endocytosis, induced | note: induces STAT5 phosphorylation | PMID 37616163
- Y721 phosphorylation: CSDSTNEyMDMKPGV | domain PK_Tyr_Ser-Thr | function: activity, induced | process: cell growth, induced; cell adhesion, altered | PMID 15459012; 15654360; 21887372
- S741 phosphorylation: TKADKRRsVRIGSYI | domain PK_Tyr_Ser-Thr | function: enzymatic activity, inhibited; phosphorylation | PMID 7539802
- S746 phosphorylation: RRSVRIGsYIERDVT | domain PK_Tyr_Ser-Thr | function: enzymatic activity, inhibited; phosphorylation | PMID 7539802
- Y823 phosphorylation: DIKNDSNyVVKGNAR | domain PK_Tyr_Ser-Thr | function: protein stabilization; receptor internalization, inhibited; phosphorylation | process: cell growth, induced; apoptosis, inhibited; signaling pathway regulation | note: increased posphorylation of an adaptor protein Cbl | PMID 23803604
- Y900 phosphorylation: EHAPAEMyDIMKTCW | domain PK_Tyr_Ser-Thr | function: protein stabilization; molecular association, regulation | protein binding: PIK3C2A (induced); CRK (induced) | PMID 12878163
- Y936 phosphorylation: SESTNHIySNLANCS | function: protein degradation; molecular association, regulation; receptor internalization, altered | protein binding: GRB2 (induced); APS (induced); GRB7 (induced); CBL (induced) | PMID 12444928; 16780420

Protein: KIT (KIT proto-oncogene, receptor tyrosine kinase)
Protein type: EC 2.7.10.1; KINASE; Kinase, protein; Membrane protein, integral; Oncoprotein; Protein kinase, TK; Protein kinase, tyrosine (receptor)
UniProt: P10721
